Pamidronic acid
KEGG drug group DG00782

## Class
* Musculo-skeletal system agent
* DG03232  Osteoporosis agent
* DG01600  Bisphosphonate

## Members
* D07281  Pamidronic acid (INN)
* D00941  Pamidronate disodium (USP); Pamidronate disodium hydrate (JAN)  <JP/US>

## Comment
* ATC code: M05BA03
